Pathway figure: Subnetworks with orchestrated expression patterns and contrasting differences between cluster sets representing latent cells in resting state and reversed latency following DA stimulation
Paper: A Single-Cell Perspective on the Effects of Dopamine in the Regulation of HIV Latency Phenotypes in a Myeloid Cell Model. Liana V. Basova, et al. Viruses. 2025 Jul;17(7). PMC12299422, F9
Text mining of the figure suggests these Homo sapiens genes: PICALM, ITSN1, FNBP1, LAPTM5, HELZ, HERC1, RPTOR, CDC27, BPTF, TGFBR1, CYRIB, PKM, DOCK3, SQSTM1, PTEN, SMC4, ELMO1, VIM, RAB27A, BEX1, ANXA1, VAV3, ANXA2, OSBPL8, AKAP13, IQGAP1, YWHAZ, ZYX, SIPA1L3, ARRB1, LGALS1, GAS7, LMNA, MAPK14, MBP, CAST, ARHGAP24, HIPK2, MYO9B, SRPK1, H1-2, NUMB, MSN, PPARG, CDC42EP3, LYN, CARD8, TRIO, ADAM10, ARHGAP26, ITPR2, LCP1, ZC3H3, NCF4, PTPRC, ITGAL, STK10, ITGB2, TANK, RPL7A, RPS18, LAGE3, RPS15A, RPL11, RPS4X, RPS7, SF3B6, RPS17, RPS6, RPS23, RPS3, RPL14, RPS3A, H1-4, EIF4EBP1, RPS10, H1-5, H1-3, DDX3X, RNF220, SYNCRIP, AFG3L2, TARS1, DHX9, IARS2, CAMKMT, CCT2, NOLC1, YBX1, RPS8, DDX1, HSP90AB1, PARP1, NIPBL, TPR, ACADM, H2BC9, BICD1, BASP1, ELANE, S100A11, BLVRB, CD14, LST1, NKG7, S100A8, TSPO, AIF1, TYROBP, STXBP2, EMP3, GAPDH, S100A4, NCF1, CYBA, CD63, NDUFB11, RABAC1, S100A6, TIMP1, IFITM2, FCGRT, S100A10, COPS6, FAU, BUD31, MRPL51, CCT6A, EPRS1, HSP90B1, COX8A, PLP2, ARPC1B

Caption: Subnetworks with orchestrated expression patterns and contrasting differences between cluster sets representing latent cells in resting state and reversed latency following DA stimulation. Subnetworks were identified in the merged pathway and physical interactions by applying filters using JActiveModules in Cytoscape 3.10.2. Subnetworks indicated 4 expression patterns that allowed a parallel visualization of contrasting behaviors between dominant response clusters. Cluster 2, representing the dominant latency phenotype (A,C,E,G), was visualized in parallel to Cluster 3 (B,D,F,H), representing the dominant DA-induced latency reversal phenotype. The identified modules reflected: (A,B) Pattern 1 containing 72 nodes; (C,D) Pattern 2 containing 21 nodes; (E,F) Pattern 3 containing 48 nodes; and (G,H) Pattern 4 with 59 nodes. Red connector lines indicate physical interactions. Blue connectors indicate pathway interactions. Transcriptional expression levels are indicated by node colors, with shades of blue indicating downregulated and shades of red indicating upregulated genes. Diamond shapes indicate statistical significance (adjusted p < 0.05), and circles indicate non-significant genes
